4-amino-2-trifluoromethyl-phenyl retinate
Homo sapiens, Comparative Toxicogenomics Database, MeSH C585745

4-amino-2-trifluoromethyl-phenyl retinate results in increased expression of protein:
- ATG5, BECN1, HES1, ITGAM, NOTCH1 (PMID 28130038)
- CD14 (PMID 32417439)

4-amino-2-trifluoromethyl-phenyl retinate results in decreased expression of protein:
- CCNA2, CCND3, MKI67, PCNA, PTPN11, ROCK1 (PMID 32417439)

4-amino-2-trifluoromethyl-phenyl retinate results in increased expression of mRNA:
- ATG5, BECN1 (PMID 28130038)

4-amino-2-trifluoromethyl-phenyl retinate results in decreased expression of protein modified form:
- PTPN11, RB1 (PMID 32417439)

4-amino-2-trifluoromethyl-phenyl retinate results in decreased expression of mRNA:
- PTPN11 (PMID 32417439)

Interactions in context:
- ATG5 protein promotes the reaction [4-amino-2-trifluoromethyl-phenyl retinate affects the expression of ITGAM protein] (PMID 28130038)
- ATG5 protein promotes the reaction [4-amino-2-trifluoromethyl-phenyl retinate results in increased degradation of [PML protein mutant form binds to RARA protein mutant form]] (PMID 28130038)
- 3-methyladenine inhibits the reaction [4-amino-2-trifluoromethyl-phenyl retinate results in increased expression of BECN1 protein] (PMID 28130038)
- PTPN11 protein inhibits the reaction [4-amino-2-trifluoromethyl-phenyl retinate results in decreased expression of CCNA2 protein] (PMID 32417439)
- SHP099 promotes the reaction [4-amino-2-trifluoromethyl-phenyl retinate results in decreased expression of CCNA2 protein] (PMID 32417439)
- Y 27632 promotes the reaction [4-amino-2-trifluoromethyl-phenyl retinate results in decreased expression of CCNA2 protein] (PMID 32417439)
- PTPN11 protein inhibits the reaction [4-amino-2-trifluoromethyl-phenyl retinate results in decreased expression of CCND3 protein] (PMID 32417439)
- SHP099 promotes the reaction [4-amino-2-trifluoromethyl-phenyl retinate results in decreased expression of CCND3 protein] (PMID 32417439)
- Y 27632 promotes the reaction [4-amino-2-trifluoromethyl-phenyl retinate results in decreased expression of CCND3 protein] (PMID 32417439)
- PTPN11 protein inhibits the reaction [4-amino-2-trifluoromethyl-phenyl retinate results in increased expression of CD14 protein] (PMID 32417439)
- SHP099 promotes the reaction [4-amino-2-trifluoromethyl-phenyl retinate results in increased expression of CD14 protein] (PMID 32417439)
- Y 27632 promotes the reaction [4-amino-2-trifluoromethyl-phenyl retinate results in increased expression of CD14 protein] (PMID 32417439)
- 3-methyladenine inhibits the reaction [4-amino-2-trifluoromethyl-phenyl retinate results in increased expression of ITGAM protein] (PMID 28130038)
- N-(N-(3,5-difluorophenacetyl)alanyl)phenylglycine tert-butyl ester inhibits the reaction [4-amino-2-trifluoromethyl-phenyl retinate results in increased expression of ITGAM protein] (PMID 28130038)
- PTPN11 protein inhibits the reaction [4-amino-2-trifluoromethyl-phenyl retinate results in increased expression of ITGAM protein] (PMID 32417439)
- SHP099 promotes the reaction [4-amino-2-trifluoromethyl-phenyl retinate results in increased expression of ITGAM protein] (PMID 32417439)
- Y 27632 promotes the reaction [4-amino-2-trifluoromethyl-phenyl retinate results in increased expression of ITGAM protein] (PMID 32417439)
- PTPN11 protein inhibits the reaction [4-amino-2-trifluoromethyl-phenyl retinate results in decreased expression of MKI67 protein] (PMID 32417439)
- SHP099 promotes the reaction [4-amino-2-trifluoromethyl-phenyl retinate results in decreased expression of MKI67 protein] (PMID 32417439)
- Y 27632 promotes the reaction [4-amino-2-trifluoromethyl-phenyl retinate results in decreased expression of MKI67 protein] (PMID 32417439)
- N-(N-(3,5-difluorophenacetyl)alanyl)phenylglycine tert-butyl ester inhibits the reaction [4-amino-2-trifluoromethyl-phenyl retinate results in increased expression of NOTCH1 protein] (PMID 28130038)
- PTPN11 protein inhibits the reaction [4-amino-2-trifluoromethyl-phenyl retinate results in decreased expression of PCNA protein] (PMID 32417439)
- SHP099 promotes the reaction [4-amino-2-trifluoromethyl-phenyl retinate results in decreased expression of PCNA protein] (PMID 32417439)
- Y 27632 promotes the reaction [4-amino-2-trifluoromethyl-phenyl retinate results in decreased expression of PCNA protein] (PMID 32417439)
- 3-methyladenine inhibits the reaction [4-amino-2-trifluoromethyl-phenyl retinate results in increased degradation of [PML protein mutant form binds to RARA protein mutant form]] (PMID 28130038)
- 4-amino-2-trifluoromethyl-phenyl retinate results in increased degradation of [PML protein mutant form binds to RARA protein mutant form] (PMID 28130038)
- N-(N-(3,5-difluorophenacetyl)alanyl)phenylglycine tert-butyl ester inhibits the reaction [4-amino-2-trifluoromethyl-phenyl retinate results in increased degradation of [PML protein mutant form binds to RARA protein mutant form]] (PMID 28130038)
- PTPN11 protein inhibits the reaction [4-amino-2-trifluoromethyl-phenyl retinate results in decreased expression of RB1 protein modified form] (PMID 32417439)
- PTPN11 protein inhibits the reaction [4-amino-2-trifluoromethyl-phenyl retinate results in decreased expression of ROCK1 protein] (PMID 32417439)
- SHP099 promotes the reaction [4-amino-2-trifluoromethyl-phenyl retinate results in decreased expression of RB1 protein modified form] (PMID 32417439)
- Y 27632 promotes the reaction [4-amino-2-trifluoromethyl-phenyl retinate results in decreased expression of RB1 protein modified form] (PMID 32417439)
- SHP099 promotes the reaction [4-amino-2-trifluoromethyl-phenyl retinate results in decreased expression of ROCK1 protein] (PMID 32417439)

Effects on cell and tissue processes:
- 4-amino-2-trifluoromethyl-phenyl retinate results in increased negative regulation of cell population proliferation, in Myeloid Progenitor Cells, Cell Line, Tumor (PMID 32417439)
- PTPN11 protein inhibits the reaction [4-amino-2-trifluoromethyl-phenyl retinate results in increased negative regulation of cell population proliferation], in Myeloid Progenitor Cells, Cell Line, Tumor (PMID 32417439)
- SHP099 promotes the reaction [4-amino-2-trifluoromethyl-phenyl retinate results in increased negative regulation of cell population proliferation], in Myeloid Progenitor Cells, Cell Line, Tumor (PMID 32417439)
- 4-amino-2-trifluoromethyl-phenyl retinate results in increased negative regulation of mitotic cell cycle, in Myeloid Progenitor Cells, Cell Line, Tumor (PMID 32417439)
- PTPN11 protein inhibits the reaction [4-amino-2-trifluoromethyl-phenyl retinate results in increased negative regulation of mitotic cell cycle], in Myeloid Progenitor Cells, Cell Line, Tumor (PMID 32417439)
- SHP099 promotes the reaction [4-amino-2-trifluoromethyl-phenyl retinate results in increased negative regulation of mitotic cell cycle], in Myeloid Progenitor Cells, Cell Line, Tumor (PMID 32417439)
- Y 27632 promotes the reaction [4-amino-2-trifluoromethyl-phenyl retinate results in increased negative regulation of mitotic cell cycle], in Myeloid Progenitor Cells, Cell Line, Tumor (PMID 32417439)
- 4-amino-2-trifluoromethyl-phenyl retinate results in increased positive regulation of autophagosome assembly, in Myeloid Progenitor Cells, Cell Line, Tumor (PMID 28130038)
- N-(N-(3,5-difluorophenacetyl)alanyl)phenylglycine tert-butyl ester inhibits the reaction [4-amino-2-trifluoromethyl-phenyl retinate results in increased positive regulation of autophagosome assembly], in Myeloid Progenitor Cells, Cell Line, Tumor (PMID 28130038)
- 4-amino-2-trifluoromethyl-phenyl retinate results in increased positive regulation of autophagy, in Myeloid Progenitor Cells, Cell Line, Tumor (PMID 28130038)
- ATG5 protein promotes the reaction [4-amino-2-trifluoromethyl-phenyl retinate results in increased positive regulation of autophagy], in Myeloid Progenitor Cells, Cell Line, Tumor (PMID 28130038)
- N-(N-(3,5-difluorophenacetyl)alanyl)phenylglycine tert-butyl ester inhibits the reaction [4-amino-2-trifluoromethyl-phenyl retinate results in increased positive regulation of autophagy], in Myeloid Progenitor Cells, Cell Line, Tumor (PMID 28130038)
- 3-methyladenine inhibits the reaction [4-amino-2-trifluoromethyl-phenyl retinate results in decreased positive regulation of G1/S transition of mitotic cell cycle], in Myeloid Progenitor Cells, Cell Line, Tumor (PMID 28130038)
- 4-amino-2-trifluoromethyl-phenyl retinate results in decreased positive regulation of G1/S transition of mitotic cell cycle, in Myeloid Progenitor Cells, Cell Line, Tumor (PMID 28130038)
- N-(N-(3,5-difluorophenacetyl)alanyl)phenylglycine tert-butyl ester inhibits the reaction [4-amino-2-trifluoromethyl-phenyl retinate results in decreased positive regulation of G1/S transition of mitotic cell cycle], in Myeloid Progenitor Cells, Cell Line, Tumor (PMID 28130038)
- 4-amino-2-trifluoromethyl-phenyl retinate results in increased positive regulation of monocyte differentiation, in Myeloid Progenitor Cells, Cell Line, Tumor (PMID 32417439)
- PTPN11 protein inhibits the reaction [4-amino-2-trifluoromethyl-phenyl retinate results in increased positive regulation of monocyte differentiation], in Myeloid Progenitor Cells, Cell Line, Tumor (PMID 32417439)
- SHP099 promotes the reaction [4-amino-2-trifluoromethyl-phenyl retinate results in increased positive regulation of monocyte differentiation], in Myeloid Progenitor Cells, Cell Line, Tumor (PMID 32417439)
- Y 27632 promotes the reaction [4-amino-2-trifluoromethyl-phenyl retinate results in increased positive regulation of monocyte differentiation], in Myeloid Progenitor Cells, Cell Line, Tumor (PMID 32417439)
- 3-methyladenine inhibits the reaction [4-amino-2-trifluoromethyl-phenyl retinate results in increased positive regulation of myeloid leukocyte differentiation], in Myeloid Progenitor Cells, Cell Line, Tumor (PMID 28130038)
- 4-amino-2-trifluoromethyl-phenyl retinate results in increased positive regulation of myeloid leukocyte differentiation, in Myeloid Progenitor Cells, Cell Line, Tumor (PMID 28130038)
- ATG5 protein promotes the reaction [4-amino-2-trifluoromethyl-phenyl retinate results in increased positive regulation of myeloid leukocyte differentiation], in Myeloid Progenitor Cells, Cell Line, Tumor (PMID 28130038)
- N-(N-(3,5-difluorophenacetyl)alanyl)phenylglycine tert-butyl ester inhibits the reaction [4-amino-2-trifluoromethyl-phenyl retinate results in increased positive regulation of myeloid leukocyte differentiation], in Myeloid Progenitor Cells, Cell Line, Tumor (PMID 28130038)
- 3-methyladenine inhibits the reaction [4-amino-2-trifluoromethyl-phenyl retinate results in increased protein lipidation involved in autophagosome assembly], in Myeloid Progenitor Cells, Cell Line, Tumor (PMID 28130038)
- 4-amino-2-trifluoromethyl-phenyl retinate results in increased protein lipidation involved in autophagosome assembly, in Myeloid Progenitor Cells, Cell Line, Tumor (PMID 28130038)
- ATG5 protein promotes the reaction [4-amino-2-trifluoromethyl-phenyl retinate results in increased protein lipidation involved in autophagosome assembly], in Myeloid Progenitor Cells, Cell Line, Tumor (PMID 28130038)
- N-(N-(3,5-difluorophenacetyl)alanyl)phenylglycine tert-butyl ester inhibits the reaction [4-amino-2-trifluoromethyl-phenyl retinate results in increased protein lipidation involved in autophagosome assembly], in Myeloid Progenitor Cells, Cell Line, Tumor (PMID 28130038)
